MNXR135581: R07525

Reaction: 2-oxospirilloxanthin (MNXM5487) + H2O (WATER) = spirilloxanthin (MNXM5931) + O2 (MNXM735438)
Mass and charge balanced.
Compounds:
- 2-oxospirilloxanthin (MNXM5487; chebi:64792), C42H58O3, charge 0, SMILES COC(C)(C)C/C=C/C(C)=C/C=C/C(C)=C/C=C/C(C)=C/C=C/C=C(C)/C=C/C=C(C)/C=C/C=C(C)/C=C/C(=O)C(C)(C)OC
- H2O (WATER; mnx:WATER), H2O, charge 0, SMILES [H]O[H]
- spirilloxanthin (MNXM5931; chebi:35328), C42H60O2, charge 0, SMILES COC(C)(C)C/C=C/C(C)=C/C=C/C(C)=C/C=C/C(C)=C/C=C/C=C(C)/C=C/C=C(C)/C=C/C=C(C)/C=C/CC(C)(C)OC
- O2 (MNXM735438; chebi:15379), O2, charge 0, SMILES O=O
EC numbers: 1.-.-.-

The same reaction in each source database:
- ModelSEED rxn07356 (R07525): O2 + Spirilloxanthin = H2O + 2-Ketospirilloxanthin
